tricyclodecane-9-yl-xanthogenate
Mus musculus, Comparative Toxicogenomics Database, MeSH C046498

Interactions in context:
- tricyclodecane-9-yl-xanthogenate inhibits the reaction [Acetaldehyde results in increased expression of COL1A2 mRNA] (PMID 10069557)
- tricyclodecane-9-yl-xanthogenate inhibits the reaction [JBT-3002 results in increased expression of NOS2 mRNA] (PMID 11404395)
- tricyclodecane-9-yl-xanthogenate inhibits the reaction [JBT-3002 results in increased expression of NOS2 protein] (PMID 11404395)
- tricyclodecane-9-yl-xanthogenate inhibits the reaction [Lipopolysaccharides results in increased expression of PTGS2 mRNA] (PMID 12872987)
- tricyclodecane-9-yl-xanthogenate inhibits the reaction [Lipopolysaccharides results in increased expression of PTGS2 protein] (PMID 12872987)
- tricyclodecane-9-yl-xanthogenate inhibits the reaction [JBT-3002 results in increased expression of TNF protein] (PMID 11404395)

Effects on cell and tissue processes:
- tricyclodecane-9-yl-xanthogenate inhibits the reaction [fluorene results in decreased gap junction channel activity], in Leydig Cells (PMID 30668803)
